Bile acid (cpd01098) in ModelSEED biochemistry

formula C24H39O5, charge -1, mass 407.0; SMILES CC(CCC(=O)[O-])C1CCC2C3C(C[C@H](O)C12C)C1(C)CC[C@@H](O)C[C@H]1C[C@H]3O; InChIKey BHQCQFFYRZLCQQ-UMZBRFQRSA-M

Synonyms: Bile salt

KEGG C01558; BiGG bilea

Formed in:
- Na+ [outside] + Bile acid [outside] <=> Na+ [inside] + Bile acid [inside] (rxn05510, EC 2.A.28.-.-)